Organism: Colobus guereza (Mantled guereza) (Eastern black-and-white colobus monkey)

Member: Tripartite motif-containing protein 5, gene TRIM5, UniProt Q5D7J0, EC 2.3.2.27
  S-ubiquitinyl-[E2 ubiquitin-conjugating enzyme]-L-cysteine + [acceptor protein]-L-lysine = [E2 ubiquitin-conjugating enzyme]-L-cysteine + N(6)-ubiquitinyl-[acceptor protein]-L-lysine.
  Location: Cytoplasm. Nucleus
  Function: Capsid-specific restriction factor that prevents infection from non-host-adapted retroviruses. Blocks viral replication early in the life cycle, after viral entry but before reverse transcription. In addition to acting as a capsid-specific restriction factor, also acts as a pattern recognition receptor that activates innate immune signaling in response to the retroviral capsid lattice. Binding to the viral capsid triggers its E3 ubiquitin ligase activity, and in concert with the heterodimeric ubiquitin conjugating enzyme complex UBE2V1-UBE2N (also known as UBC13-UEV1A complex) generates 'Lys-63'-linked polyubiquitin chains, which in turn are catalysts in the autophosphorylation of the MAP3K7/TAK1 complex (includes TAK1, TAB2, and TAB3). Activation of the MAP3K7/TAK1 complex by autophosphorylation results in the induction and expression of NF-kappa-B and MAPK-responsive inflammatory genes, thereby leading to an innate immune response in the infected cell. Plays a role in regulating autophagy through activation of autophagy regulator BECN1 by causing its dissociation from its inhibitors BCL2 and TAB2.

Pathway: protein ubiquitination (protein modification) in Colobus guereza (Mantled guereza) (Eastern black-and-white colobus monkey).
